Organism: Homo sapiens

Steps in order:

Step 1. TFAP2A,TFAP2C homodimers bind the CGA gene
CGA Gene + AP-2 alpha, gamma -> TFAP2A,TFAP2C homodimers:CGA Gene
Takes place in: nucleoplasm
The CGA (chorionic gonadotropin alpha) gene promoter contains several putative AP-2 transcription factor binding sites. TFAP2A (AP-2 alpha) and TFAP2C (AP-2 gamma), which are both expressed in the placenta, can both bind to the CGA promoter (Johnson et al. 1997, LiCalsi et al. 2000). It has not been examined whether TFAP2A and TFAP2C bind the CGA promoter as homodimers or heterodimers and if CITED family members are involved in TFAP2A/C-mediated transactivation of CGA transcription.
Where:
  AP-2 alpha, gamma = any of TFAP2A homodimer, TFAP2C homodimer
  TFAP2A homodimer = complex of 2 TFAP2A
  TFAP2C homodimer = complex of 2 TFAP2C
  TFAP2A,TFAP2C homodimers:CGA Gene = complex of CGA Gene, AP-2 alpha, gamma
References, PMID: 9182571, 10648798
Follows, from another pathway: AP-2 (TFAP2) transcription factors form homo- and heterodimers
Followed by: step 2

Step 2. TFAP2A,TFAP2C homodimers stimulate CGA gene expression
CGA Gene [nucleoplasm] -> CGA {glycosylated residue at 76, glycosylated residue at 102} [extracellular region]
Activators (+): TFAP2A,TFAP2C homodimers:CGA Gene [nucleoplasm] (active unit: AP-2 alpha, gamma)
Homodimers of AP-2 family transcription factors TFAP2A (AP-2 alpha) and TFAP2C (AP-2 gamma) directly stimulate CGA (chorionic gonadotropin alpha) transcription by binding to the CGA promoter (Johnson et al. 1997, LiCalsi et al. 2000).
References, PMID: 9182571, 10648798
Followed by: step 5

Step 3. TFAP2A,TFAP2C homodimers bind the CGB gene promoter
AP-2 alpha, gamma + CGB3 Gene -> TFAP2A,TFAP2C homodimers:CGB gene
Takes place in: nucleoplasm
The CGB (chorionic gonadotropin beta) gene promoter, similar to CGA (chorionic gonadotropin alpha) gene promoter, contains several putative AP-2 transcription factor binding sites. TFAP2A (AP-2 alpha) and TFAP2C (AP-2 gamma), which are both expressed in the placenta, can both bind to the CGB promoter (Johnson et al. 1997, LiCalsi et al. 2000). It has not been examined whether TFAP2A and TFAP2C bind the CGB promoter as homodimers or heterodimers and if CITED family members are involved in TFAP2A/C-mediated transactivation of CGB transcription.
Where:
  TFAP2A,TFAP2C homodimers:CGB gene = complex of AP-2 alpha, gamma, CGB3 Gene
References, PMID: 9182571, 10648798
Follows, from another pathway: AP-2 (TFAP2) transcription factors form homo- and heterodimers
Followed by: step 4

Step 4. TFAP2A,TFAP2C homodimers stimulate CGB3 gene expression
CGB3 Gene [nucleoplasm] -> CGB3 [extracellular region]
Activators (+): TFAP2A,TFAP2C homodimers:CGB gene [nucleoplasm] (active unit: AP-2 alpha, gamma)
Homodimers of AP-2 family transcription factors TFAP2A (AP-2 alpha) and TFAP2C (AP-2 gamma) directly stimulate CGB (chorionic gonadotropin beta) transcription by binding to the CGB3 gene promoter (Johnson et al. 1997, LiCalsi et al. 2000).
References, PMID: 9182571, 10648798
Followed by: step 5

Step 5. CGA and CGB3 bind to form Human chorionic gonadotropin (hCG)
CGB3 + CGA {glycosylated residue at 76, glycosylated residue at 102} -> Gonadotropin
Takes place in: extracellular region
Human chorionic gonadotropin is a glycoprotein hormone produced in pregnancy. Its role is to maintain progesterone production by preventing the disintegration of the corpus luteum of the ovary and thus sustain the growing foetus (Rull & Laan 2005). Gonadotropin comprises an alpha subunit (CGA), common to the pituitary gonadotropin hormones (LH, FSH and TSH) and a distinct beta subunit (CGB3), unique for each hormone which confers receptor and biological specificity. The subunits are bound by six intrachain disulfide bonds, required for dimer formation (Beebe et al. 1990)
Where:
  Gonadotropin = complex of CGB3, CGA {glycosylated residue at 76, glycosylated residue at 102}
References, PMID: 1688430, 16123088

Step 6. TFAP2A,TFAP2C homodimers bind ESR1 promoter
AP-2 alpha, gamma + ESR1 Gene -> TFAP2A,TFAP2C homodimers:ESR1 Gene
Takes place in: nucleoplasm
AP-2 family transcription factors TFAP2A (AP-2 alpha) and TFAP2C (AP-2 gamma) bind to the TFAP2 consensus in the promoter of the estrogen receptor alpha (ESR1). It has not been tested whether heterodimers of TFAP2A and TFAP2C or only their respective homodimers can bind to the ESR1 promoter (McPherson and Weigel 1999). The presence of CITED proteins CITED2, CITED4 and CITED1, which act as TFAP2 co-activators, has not been examined at the ESR1 promoter but is plausible.
Where:
  TFAP2A,TFAP2C homodimers:ESR1 Gene = complex of AP-2 alpha, gamma, ESR1 Gene
References, PMID: 10497269
Follows, from another pathway: AP-2 (TFAP2) transcription factors form homo- and heterodimers
Followed by: step 7

Step 7. TFAP2A,TFAP2C homodimers stimulate ESR1 gene expression
ESR1 Gene -> ESR1
Takes place in: nucleoplasm
Activators (+): TFAP2A,TFAP2C homodimers:ESR1 Gene (active unit: AP-2 alpha, gamma)
Binding of TFAP2A (AP-2 alpha) or TFAP2C (AP-2 gamma) dimers to the promoter of the estrogen receptor ESR1 gene promotes ESR1 transcription (McPherson and Weigel 1999). TFAP2A expression correlates with ESR1 expression in breast cancer and TFAP2C is frequently overexpressed in estrogen-positive breast cancer and endometrial cancer (deConinck et al. 1995, Turner et al. 1998).
References, PMID: 10497269, 9850080, 7891714
Followed by: step 8

Step 8. ATAD2 binds ESR1
ESR1 + ATAD2 -> ATAD2:ESR1
Takes place in: nucleoplasm
ATPase family AAA domain-containing protein 2 (ATAD2 aka ANCCA) is a highly conserved protein primarily located in the cell nucleus. Its protein structure consists of two AAA domains and one bromodomain, indicating roles related to genome regulation, such as acting on chromatin structure and function (Caron et al. 2010, Magnani & Lupien 2014). ATAD2 is highly expressed in multiple cancers (Krakstad et al. 2015, Ciro et al. 2009, ) and is a strong predictor of rapid mortality in lung and breast cancers sufferers (Caron et al. 2010). Additionally, ATAD2 functions as a co-activator of the estrogen receptor (ESR1) and the androgen receptor (Zou et al. 2009), implicating it as an oncogenic protein in hormone-related cancers such as breast cancer and prostate cancer (Zou et al. 2007). This reaction shows ATAD2 binding to ESR1.
Where:
  ATAD2:ESR1 = complex of ESR1, ATAD2
References, PMID: 20581866, 26308378, 19318566, 19843847, 23684889, 17998543

Step 9. TFAP2A,(TFAP2B,TFAP2C) homo- and heterodimers bind the ERBB2 gene promoter and recruit YY1
TFAP2A,(TFAP2B,TFAP2C) homo- and heterodimers + YY1 + HER2 Gene (ERBB2) -> TFAP2A,(TFAP2B,TFAP2C) homo- and heterodimers:YY1:ERBB2 gene
Takes place in: nucleoplasm
Homodimers and heterodimers of AP-2 family transcription factors TFAP2A (AP-2 alpha), TFAP2B (AP-2 beta) and TFAP2C (AP-2 gamma) can bind to AP-2 response elements in the ERBB2 gene promoter (Bosher et al. 1996). TFAP2A forms a complex with YY1 (Ying Yang 1) transcription factor and recruits it to the ERBB2 promoter (Begon et al. 2005). Interaction of YY1 with TFAP2B and TFAP2C has not been examined but is plausible based on sequence similarity.
Where:
  TFAP2A,(TFAP2B,TFAP2C) homo- and heterodimers = complex of 2 TFAP2A,(TFAP2B,TFAP2C)
  TFAP2A,(TFAP2B,TFAP2C) = any of TFAP2A, TFAP2B, TFAP2C
  TFAP2A,(TFAP2B,TFAP2C) homo- and heterodimers:YY1:ERBB2 gene = complex of HER2 Gene (ERBB2), TFAP2A,(TFAP2B,TFAP2C) dimers:YY1
  TFAP2A,(TFAP2B,TFAP2C) dimers:YY1 = complex of TFAP2A,(TFAP2B,TFAP2C) homo- and heterodimers, YY1
References, PMID: 8895516, 15870067
Follows, from another pathway: AP-2 (TFAP2) transcription factors form homo- and heterodimers
Followed by: step 10

Step 10. TFAP2A,(TFAP2B,TFAP2C) homo- and heterodimers and YY1 stimulate ERBB2 gene expression
HER2 Gene (ERBB2) [nucleoplasm] -> ErbB2 [plasma membrane]
Activators (+): TFAP2A,(TFAP2B,TFAP2C) homo- and heterodimers:YY1:ERBB2 gene [nucleoplasm] (active unit: TFAP2A,(TFAP2B,TFAP2C) dimers:YY1)
Binding of AP-2 transcription factors TFAP2A (AP-2 alpha), TFAP2B (AP-2 beta) and TFAP2C (AP-2 gamma) to AP-2 response elements in the ERBB2 gene promoter stimulates ERBB2 transcription, with TFAP2B having the weakest effect (Bosher et al. 1996). Association of YY1 transcription factor with TFAP2A (and, possibly, TFAP2B and TFAP2C) significantly increases the ERBB2 gene transcription rate (Begon et al. 2005).
References, PMID: 8895516, 15870067

Step 11. TFAP2A,(TFAP2B) homodimers bind the KIT gene promoter
KIT Gene + TFAP2A,(TFAP2B) homodimers -> TFAP2A,(TFAP2B) homodimers:KIT gene
Takes place in: nucleoplasm
The gene encoding KIT receptor tyrosine kinase contains two AP-2 binding sites in its promoter. AP-2 (TFAP2) transcription factor family members TFAP2A (AP-2 alpha) and TFAP2B (AP-2 beta) can bind these sites most likely as homodimers (Huang et al. 1998). The role of TFAP2B in KIT gene regulation has been studied in less detail than the role of TFAP2A.
Where:
  TFAP2A,(TFAP2B) homodimers = any of TFAP2A homodimer, TFAP2B homodimer
  TFAP2B homodimer = complex of 2 TFAP2B
  TFAP2A,(TFAP2B) homodimers:KIT gene = complex of KIT Gene, TFAP2A,(TFAP2B) homodimers
References, PMID: 9687504
Follows, from another pathway: AP-2 (TFAP2) transcription factors form homo- and heterodimers
Followed by: step 12

Step 12. KIT gene expression is stimulated by TFAP2A,(TFAP2B) homodimers
KIT Gene [nucleoplasm] -> KIT [plasma membrane]
Activators (+): TFAP2A,(TFAP2B) homodimers:KIT gene [nucleoplasm] (active unit: TFAP2A,(TFAP2B) homodimers)
Binding of AP-2 alpha (TFAP2A) dimer to the KIT gene promoter stimulates KIT transcription. AP-2 beta (TFAP2B) may also stimulate KIT transcription. TFAP2A and KIT levels are frequently reduced in metastatic melanoma (Huang et al. 1998).
References, PMID: 9687504

Step 13. TFAP2A homodimer binds the VEGFA gene promoter
TFAP2A homodimer + VEGFA gene -> TFAP2A homodimer:VEGFA Gene
Takes place in: nucleoplasm
TFAP2A (AP-2 alpha) homodimer can associate with AP-2 response elements in the VEGFA gene promoter (Ruiz et al. 2004).
Where:
  TFAP2A homodimer:VEGFA Gene = complex of TFAP2A homodimer, VEGFA gene
References, PMID: 14744778
Follows, from another pathway: AP-2 (TFAP2) transcription factors form homo- and heterodimers
Followed by: step 14

Step 14. VEGFA gene expression is inhibited by the TFAP2A homodimer
VEGFA gene [nucleoplasm] -> VEGFA [extracellular region]
Negative regulators: TFAP2A homodimer:VEGFA Gene [nucleoplasm] (active unit: TFAP2A homodimer)
Binding of TFAP2A (AP-2 alpha) dimer to AP-2 response elements in the VEGFA gene promoter results in repression of VEGFA expression (Ruiz et al. 2004). CITED2, a transcription co-factor of TFAP2A, also represses VEGFA transcription, but the mechanism has not been established (Li et al. 2012).
References, PMID: 14744778, 22735262

Step 15. TFAP2C homodimer binds the EGFR gene promoter
EGFR gene + TFAP2C homodimer -> TFAP2C homodimer:EGFR gene
Takes place in: nucleoplasm
TFAP2C (AP-2 gamma) homodimer binds the promoter region of the EGFR gene (Park et al. 2015, De Andrade et al. 2016).
Where:
  TFAP2C homodimer:EGFR gene = complex of EGFR gene, TFAP2C homodimer
References, PMID: 26832794, 25772240
Follows, from another pathway: AP-2 (TFAP2) transcription factors form homo- and heterodimers
Followed by: step 16

Step 16. EGFR gene expression is stimulated by TFAP2C
EGFR gene [nucleoplasm] -> EGFR [plasma membrane]
Activators (+): TFAP2C homodimer:EGFR gene [nucleoplasm] (active unit: TFAP2C homodimer)
Binding of TFAP2C homodimers to the EGFR gene promoter region stimulates EGFR transcription and may play an important role in the etiology of luminal breast cancer (Park et al. 2015, de Andrade et al. 2016).
References, PMID: 26832794, 25772240

Step 17. TFAP2A homodimer binds the TGFA gene promoter
TFAP2A homodimer + TGFA Gene -> TFAP2A homodimer:TGFA gene
Takes place in: nucleoplasm
TFAP2A (AP-2 alpha) transcription factor dimer binds an AP-2 response element in the promoter of the TGFA (transforming growth factor alpha) gene (Wang et al. 1997).
Where:
  TFAP2A homodimer:TGFA gene = complex of TFAP2A homodimer, TGFA Gene
References, PMID: 9162057
Follows, from another pathway: AP-2 (TFAP2) transcription factors form homo- and heterodimers
Followed by: step 18

Step 18. TGFA gene expression is stimulated by the TFAP2A homodimer
TGFA Gene [nucleoplasm] -> TGFA(24-160) [endoplasmic reticulum membrane]
Activators (+): TFAP2A homodimer:TGFA gene [nucleoplasm] (active unit: TFAP2A homodimer)
The TGFA gene encodes the precursor of the transforming growth factor alpha (TGF alpha). Binding of the TFAP2A homodimer to the promoter of the TGFA gene stimulates TGFA transcription (Wang et al. 1997).
References, PMID: 9162057

Members (13): ATAD2, CGA, CGB3, EGFR, ERBB2, ESR1, KIT, TFAP2A, TFAP2B, TFAP2C, TGFA, VEGFA, YY1

These steps make up the pathway: TFAP2 (AP-2) family regulates transcription of growth factors and their receptors
Reactome R-HSA-8866910; GO: regulation of transcription by RNA polymerase II (GO:0006357)

Parent pathway: Transcriptional regulation by the AP-2 (TFAP2) family of transcription factors

TFAP2A and TFAP2C directly stimulate transcription of the estrogen receptor ESR1 gene (McPherson and Weigel 1999). TFAP2A expression correlates with ESR1 expression in breast cancer, and TFAP2C is frequently overexpressed in estrogen-positive breast cancer and endometrial cancer (deConinck et al. 1995, Turner et al. 1998). TFAP2A, TFAP2C, as well as TFAP2B can directly stimulate the expression of ERBB2, another important breast cancer gene (Bosher et al. 1996). Association of TFAP2A with the YY1 transcription factor significantly increases the ERBB2 transcription rate (Begon et al. 2005). In addition to ERBB2, the expression of another receptor tyrosine kinase, KIT, is also stimulated by TFAP2A and TFAP2B (Huang et al. 1998), while the expression of the VEGF receptor tyrosine kinase ligand VEGFA is repressed by TFAP2A (Ruiz et al. 2004, Li et al. 2012). TFAP2A stimulates transcription of the transforming growth factor alpha (TGFA) gene (Wang et al. 1997). TFAP2C regulates EGFR expression in luminal breast cancer (De Andrade et al. 2016). In placenta, TFAP2A and TFAP2C directly stimulate transcription of both subunits of the human chorionic gonadotropin, CGA and CGB (Johnson et al. 1997, LiCalsi et al. 2000).
References, PMID: 9182571, 26832794, 10648798, 10497269, 9687504, 8895516, 9850080, 14744778, 9162057, 22735262, 15870067, 7891714